Nitrogen Metabolism in Yersinia pestis CO92
Subsystem of iPC815, a genome-scale metabolic model of Yersinia pestis CO92. It holds 4 reactions and 4 genes.

1. Nitrate reductase (Ubiquinol-8)
   Nitrate [periplasm] + Ubiquinol-8 [cytosol] => H2O [periplasm] + Nitrite [periplasm] + Ubiquinone-8 [cytosol]
   Genes: (napB [YPO3037] and napA [YPO3038]) and napC [YPO3036]
   Rhea 29126, 29125; MetaNetX MNXR101987

2. Nitrate reductase (Menaquinol-8) (periplasm), EC 1.7.99.4
   Menaquinol 8 [cytosol] + Nitrate [periplasm] => H2O [periplasm] + Menaquinone 8 [cytosol] + Nitrite [periplasm]
   Genes: (napB [YPO3037] and napA [YPO3038]) and napC [YPO3036]
   MetaNetX MNXR101989

3. Nitric oxide dioxygenase, EC 1.14.12.17
   NADH + 2 Nitric oxide + 2 O2 => H+ + NAD+ + 2 Nitrate  (cytosol)
   Genes: hmpA [YPO2908]
   Rhea 19472, 19469; KEGG R05724; MetaNetX MNXR101996

4. Nitric oxide dioxygenase, EC 1.14.12.17
   NADPH + 2 Nitric oxide + 2 O2 => H+ + NADP+ + 2 Nitrate  (cytosol)
   Genes: hmpA [YPO2908]
   Rhea 19465, 19467; KEGG R05725; MetaNetX MNXR101997

Genes: napB, napA, napC, hmpA